Regulon: Znr regulon
Organism: Mycobacterium tuberculosis H37Rv
Source: RegPrecise 3
Regulator type: Transcription factor
Size: 2 genes in 1 operons
Method: comparative genomics reconstruction; positions are relative to the first gene's start codon
Biological process: Zinc homeostasis
Effector: Zinc ion, (Zn2+)
Regulator family: ArsR
Regulator locus tag: Rv2358
Regulog: Znr - Mycobacteriaceae

Regulated operons:
Operon znr-zur
  Site: CATGCATCATCATGCATG at -81 (score 6.3)
  znr (Rv2358): Zinc homeostasis transcriptional regulator Znr, ArsR family
  zur (Rv2359): Zinc homeostasis transcriptional regulator Zur, Fur family
